Pathway figure: Genome-wide identification of transcription factors and transcription-factor binding sites in oleaginous microalgae Nannochloropsis
Paper: Genome-wide identification of transcription factors and transcription-factor binding sites in oleaginous microalgae Nannochloropsis. Jianqiang Hu, et al. Sci Rep. 2014;4:5454. PMC5154493, F5
Possible Homo sapiens genes, matched automatically to the figure's text: DGAT1, HSD17B12, MCAT, FAS, CD36, DGKQ, NDUFAB1, REG3A, PPAT, DBI

Caption: This network reveals the genes involved in TAG biosynthesis pathway in N.oceanica IMET1, as well as those TFs predicted to regulate these genes. Each colorized cylinder represents a TF. Red lines: “up-regulated”. Blue lines: “down-regulated”. Abbreviations: ACBP, Acyl-CoA-binding proteins; KAS, 3-Ketoacyl-ACP synthase; FAS-1,Type I 3-Ketoacyl-ACP synthase; ENR, Enoyl-ACP reductase; LCFACS, Long chain acyl-CoA synthetases; LPAT, Lysophospholipid acyltransferase; PAP, Phosphatidic acid phosphatase; DGAT, Diacylglycerol acyltransferase.
